2,3-dihydroxybenzoate biosynthesis

Source: MetaCyc pathway diagram

Processes:
1. chorismate <=> isochorismate
   catalysed by: EntC; salicylate synthase; MenF; DhbC; isochorismate synthase [chloroplast]; isochorismate synthase; MenF (needs or is activated by Mg2+) (inhibited by N-ethylmaleimide, L-dithiothreitol, 2-mercaptoethanol); VibC; PchA
2. H2O + isochorismate => (2S,3S)-2,3-dihydroxy-2,3-dihydrobenzoate + pyruvate
   catalysed by: DhbB; b0595; VibB
3. NAD+ + (2S,3S)-2,3-dihydroxy-2,3-dihydrobenzoate => H+ + NADH + 2,3-dihydroxybenzoate
   catalysed by: EntA; DhbA; VibA

Identifier: PWY-5901
